EPZ004777
organism not stated, Comparative Toxicogenomics Database, MeSH C581325

EPZ004777 results in decreased activity of protein:
- DOT1L (PMID 25464900)

Interactions in context:
- EPZ004777 binds to and results in decreased activity of DOT1L protein (PMID 23250418)
